EC 5.5.1.25: 3,6-anhydro-L-galactonate cycloisomerase (BRENDA)
Reaction: 3,6-anhydro-L-galactonate = 2-dehydro-3-deoxy-L-galactonate
Class: Isomerases > Intramolecular lyases > Intramolecular lyases (only sub-subclass identified to date)
Synonyms: 3,6-anhydrogalactonate cycloisomerase, AHGA cycloisomerase, VejACI
MetaCyc pathways: 3,6-anhydro-alpha-L-galactopyranose degradation

Yun, E.; Lee, S.; Kim, H.; Pelton, J.; Kim, S.; Ko, H.; Choi, I.; Kim, K. The novel catabolic pathway of 3,6-anhydro-L-galactose, the main component of red macroalgae, in a marine bacterium (2015), Environ. Microbiol., 17, 1677-1688.
Organisms: Vibrio sp.
Protein: Vejaci (H2IFX0)
Natural substrates and products: 3,6-anhydro-alpha-L-galactonate -> 2-dehydro-3-deoxy-D-galactonate (the enzyme is involved in a degradation pathway for 3,6-anhydro-alpha-L-galactopyranose, a major component of the polysaccharides of red macroalgae)
Substrates and products: 3,6-anhydro-alpha-L-galactonate -> 2-dehydro-3-deoxy-D-galactonate
Function: metabolism (the enzyme is involved in a degradation pathway for 3,6-anhydro-alpha-L-galactopyranose, a major component of the polysaccharides of red macroalgae)
pH optimum: 7.4 (assay at)
Temperature optimum: 30 °C (assay at)
Cloning: expression in Escherichia coli
Names used: 3,6-anhydrogalactonate cycloisomerase; AHGA cycloisomerase; VejACI

Lee, S.; Yun, E.J.; Kim, K.H.; Kim, H.Y.; Choi, I.G. 3,6-Anhydro-L-galactonate cycloisomerase from Vibrio sp. strain EJY3 crystallization and X-ray crystallographic analysis (2017), Acta Crystallogr. Sect. F, , 511-514 .
Organisms: Vibrio sp.
Natural substrates and products: 3,6-anhydro-L-galactonate => 2-dehydro-3-deoxy-L-galactonate
Subunits: monomer
Crystal structure: hanging drop vapor diffusion method, using 0.2 M magnesium chloride hexahydrate, 0.1 M bis-Tris pH 6.5, 25% (w/v) polyethylene glycol 3350
Cloning: expressed in Escherichia coli BL21(DE3) cells
Purification: HisTrap column chromatography and Hitrap Q column chromatography
Names used: ACI

Lee, S.; Kim, K.H.; Kim, H.Y.; Choi, I.G. Crystal structure analysis of 3,6-anhydro-L-galactonate cycloisomerase suggests emergence of novel substrate specificity in the enolase superfamily (2017), Biochem. Biophys. Res. Commun., 491, 217-222 .
Organisms: Vibrio sp. EJY3
Protein: Vejaci (H2IFX0)
Natural substrates and products: 3,6-anhydro-L-galactonate -> 2-dehydro-3-deoxy-L-galactonate
Variants: H300N (inactive); K169A (inactive)
Crystal structure: sitting drop vapor diffusion method, using 0.2 M magnesium acetate tetrahydrate, 0.1 M sodium cacodylate (pH 6.5), and 20% (w/v) polyethylene glycol 8000
Cloning: expressed in Escherichia coli BL21(DE3) cells
Purification: HisTag affinity column chromatography and Hitrap Q column chromatography
Names used: ACI

Cho, S.; Kim, J.; Lee, S. Identification and characterization of 3,6-anhydro-L-galactonate cycloisomerase belonging to theenolase superfamily (2015), Biotechnol. Bioprocess Eng., 20, 462-472 .
Organisms: Postechiella marina, Postechiella marina M091
Protein: A0A0F7C8X0 [Postechiella marina, Postechiella marina M091]
Natural substrates and products: 3,6-anhydro-L-galactonate -> 2-dehydro-3-deoxy-L-galactonate [Postechiella marina, Postechiella marina M091]
Substrates and products: 3,6-anhydro-L-galactonate <=> 2-dehydro-3-deoxy-L-galactonate (100% activity) [Postechiella marina, Postechiella marina M091]; galactarate -> ? (1.8% activity compared to 3,6-anhydro-L-galactonate) [Postechiella marina, Postechiella marina M091]; no activity with D-gluconate, D-galactonate, D-glucuronate, D-glucarate, L-galactono-1,4-lactone, D-lactate, L-lactate, D,L-glycerate, D,L-tartrate, or L-malate [Postechiella marina, Postechiella marina M091]
Metals and ions: Co2+ (about 118% activity at 1 mM) [Postechiella marina]; Mg2+ (about 115% activity at 1 mM) [Postechiella marina]; not influenced by Mn2+ and Fe2+ [Postechiella marina]
Inhibitors (-): Ba2+ (about 50% residual activity at 1 mM) [Postechiella marina]; Ca2+ (about 15% residual activity at 1 mM) [Postechiella marina]; Cd2+ (about 30% residual activity at 1 mM) [Postechiella marina]; Cu2+ (about 40% residual activity at 1 mM) [Postechiella marina]; EDTA (about 40% residual activity at 1 mM) [Postechiella marina]; Hg2+ (about 45% residual activity at 1 mM) [Postechiella marina]; Ni2+ (about 55% residual activity at 1 mM) [Postechiella marina]; Zn2+ (about 20% residual activity at 1 mM) [Postechiella marina]
Subunits: x * 43000, SDS-PAGE [Postechiella marina]; x * 40358, calculated from amino acid sequence [Postechiella marina]
pH optimum: 8 [Postechiella marina]
pH range: 5-10 (about 50% activity at pH 5.0, about 70% activity at pH 6.0, about 90% activity at pH 7.0, 100% activity at pH 8.0, about 70% activity at pH 9.0, about 40% activity at pH 10.0) [Postechiella marina]
Temperature optimum: 30 °C [Postechiella marina]
Temperature range: 10-60 °C (about 30% activity at 10°C, about 75% activity at 20°C, 100% activity at 30°C, about 90% activity at 40°C, about 60% activity at 50°C, about 30% activity at 60°C) [Postechiella marina]
Cloning: expressed in Escherichia coli BL21 cells [Postechiella marina]
Purification: Ni-NTA agarose column chromatography [Postechiella marina]
Names used: L-AnGA cycloisomerase [Postechiella marina]; L-AnGACI [Postechiella marina]